Schematic showing mechanisms underlying morphine tolerance
Emerging roles of microRNAs in morphine tolerance. Jiangju Huang, et al. J Pain Res. 2019;12:1139-1147. PMC6497837, F1

Schematic showing mechanisms underlying morphine tolerance. Schematic model showing how MOR/β-arrestin 2 and NMDAR/CaMKⅡγ-dependent signaling in neuron plays a crucial role in the promotion of morphine tolerance. Morphine induces activation of glial cells and upregulates proinflammatory cytokines via the TLR4/NF-κB pathway to facilitate morphine tolerance.Abbreviations: MAPK, mitogen-activated protein kinase; ERK1/2, extracellular signal-regulated kinase 1/2; NeuroD 1, neurogenic differentiation factor 1; TRAF6, tumor necrosis factor receptor-associated factor 6; P2X4R, purinergic P2X4 receptors; ATP, adenosine 5'-diphosphate; NLRP3, NACHT, LRR and PYD domains-containing protein 3 inflammasome.

Automatic matches of the figure's words to Homo sapiens gene names (unchecked): TRAF6, TRPV1, NLRP3, NEUROD1, JUN
Automatic matches of the figure's words to Mus musculus gene names (unchecked): Traf6, Trpv1, Nlrp3, Neurod1, Jun, Apk
